4 reactions in ModelSEED biochemistry, ordered through shared intermediates.

1. rxn01280 | (R)-Glycerate:NAD+ oxidoreductase | NAD + Glycerate <=> NADH + H+ + Tartronate semialdehyde | EC 1.1.1.60; dG'0 7.2 +/- 1.2 kcal/mol (openTECR)
2. rxn00010 | glyoxylate carboxy-lyase (dimerizing; tartronate-semialdehyde-forming) | 2 Glyoxalate + H+ <=> CO2 + Tartronate semialdehyde | EC 4.1.1.47; dG'0 -9.6 +/- 1.3 kcal/mol (Group contribution)
3. rxn08647 | ATP:(R)-glycerate 2-phosphotransferase | ATP + Glycerate <=> ADP + H+ + 2-Phospho-D-glycerate | EC 2.7.1.-, 2.7.1.165, 2.7.1.31; dG'0 -1.6 +/- 0.2 kcal/mol (eQuilibrator)
4. rxn19863 | glycolate:(acceptor) 2-oxidoreductase | Glycolate + Acceptor <=> Glyoxalate + Donor-H2 | EC 1.1.99.14

These steps belong to the MetaCyc pathway glycolate and glyoxylate degradation I.
Classes: Glycolate Degradation; Alcohol Degradation; Carboxylate Degradation; Degradation/Utilization/Assimilation
Contained in: superpathway of glycol metabolism and degradation